INSR
Mesocricetus auratus, Phospho.ELM

Substrates and sites (1):
- P04274: Y132 ETLCVIAVDRYIAITSPFKYQ; Y141 RYIAITSPFKYQSLLTKNKAR; Y350 LCLRRSSSKAYGNGYSSNSNG; Y354 RSSSKAYGNGYSSNSNGKTDY; Y364 YSSNSNGKTDYMGEASGCQLG; PMID 8557631
